SP100: pathway-derived functional interactions
Reactome functional interaction network. Organism: Homo sapiens.

- SP100 is acted on by [catalysis] AAAS, NDC1, NUP107, NUP133, NUP153, NUP155, NUP160, NUP188, NUP205, NUP210, NUP214, NUP35, NUP37, NUP42, NUP43, NUP50, NUP54, NUP58, NUP62, NUP85, NUP88, NUP93, NUP98, POM121, POM121C, RAE1, RANBP2, SEC13, SEH1L, TPR.
- SP100 is acted on by [expression control] GATA2, SPI1, STAT2.
- SP100 is functionally linked, without direction, to [shared input] SUMO1, SUMO2, UBE2I.